Reaction: NADH + 2 H(+) + 3-methyl-2-oxobutanoate = 2-hydroxy-3-methylbutyric acid + NAD(+)
Mass and charge balanced.

The same reaction in each source database:
- BiGG: Nicotinamide adenine dinucleotide + 2-Hydroxy-Isovalerate = 3-Methyl-2-oxobutanoate + H+ + Nicotinamide adenine dinucleotide - reduced
- SABIO-RK: NADH + H+ + alpha-Ketovaline = NAD+ + 2-Hydroxyisovalerate
- SABIO-RK: NADH + H+ + alpha-Ketovaline = NAD+ + Hydroxyisovalerate
- VMH: h + Nicotinamide adenine dinucleotide - reduced + 3-methyl-2-oxobutanoate => Nicotinamide adenine dinucleotide + 2-Hydroxy-Isovalerate

Names: Formation of 2-Hydroxy-Isovalerate; L-lactate dehydrogenase; D-2-hydroxyacid dehydrogenase (NADP(+)); D-lactate dehydrogenase
EC numbers: 1.1; 1.1.1; 1.1.1.27 (L-lactate dehydrogenase); 1.1.1.272 (D-2-hydroxyacid dehydrogenase (NADP(+))); 1.1.1.28 (D-lactate dehydrogenase)
Source identifiers: BiGG 2HIVc, SABIO-RK 9892, SABIO-RK 9919, VMH 2HIVc
MetaNetX MNXR134092
